One subsystem of Berzins2022 - Crypthecodinium cohnii medium scale model (BioModels MODEL2112300001), a genome-scale metabolic model of Crypthecodinium cohnii: 15 reactions.

1. Pyruvate carboxylase, EC 6.4.1.1
   ATP + Pyruvate + HCO3- => ADP + Oxaloacetate + Orthophosphate  (mitochondrion)
   Note: Included by getKEGGModelForOrganism (using HMMs)

2. Citrate synthase, EC 2.3.3.1, 2.3.3.3, 2.3.3.16
   Citrate + CoA <=> Acetyl-CoA + H2O + Oxaloacetate  (mitochondrion)
   Note: Included by getKEGGModelForOrganism (using HMMs)

3. Malate dehydrogenase  mitochondrial, EC 1.1.1.37, 1.1.1.299
   (S)-Malate + NAD+ <=> H+ + NADH + Oxaloacetate  (mitochondrion)
   Note: Included by getKEGGModelForOrganism (using HMMs)

4. Aconitase (half-reaction B, Isocitrate hydro-lyase), EC 4.2.1.3
   Isocitrate <=> cis-Aconitate + H2O  (mitochondrion)
   Note: Included by getKEGGModelForOrganism (using HMMs)

5. Aconitase (half-reaction A, Citrate hydro-lyase), EC 4.2.1.3
   Citrate <=> cis-Aconitate + H2O  (mitochondrion)
   Note: Included by getKEGGModelForOrganism (using HMMs)

6. Isocitrate dehydrogenase  NAD, EC 1.1.1.41, 1.1.1.286
   Isocitrate + NAD+ <=> 2-Oxoglutarate + CO2 + H+ + NADH  (mitochondrion)
   Note: Included by getKEGGModelForOrganism (using HMMs)

7. Succinyl-CoA ligase (GDP-forming), EC 6.2.1.4
   ATP + CoA + Succinate <=> Succinyl-CoA + ADP + Orthophosphate  (mitochondrion)
   Note: Included by getKEGGModelForOrganism (using HMMs)

8. succinate:quinone oxidoreductase[m], EC 1.3.5.1, 1.3.5.4
   Quinone [cytoplasm] + Succinate [mitochondrion] <=> Hydroquinone (C15603) [cytoplasm] + Fumarate [mitochondrion]
   Note: Included by getKEGGModelForOrganism (using HMMs)

9. Fumarase  mitochondrial, EC 4.2.1.2
   (S)-Malate <=> Fumarate + H2O  (mitochondrion)
   Note: Included by getKEGGModelForOrganism (using HMMs)

10. Malate dehydrogenase, EC 1.1.1.37, 1.1.1.299
   NAD+ + (S)-Malate <=> NADH + Oxaloacetate + H+  (cytoplasm)
   Note: Included by getKEGGModelForOrganism (using HMMs)

11. ATP-Citrate lyase, EC 2.3.3.8
   ATP + CoA + Citrate <=> ADP + Orthophosphate + Acetyl-CoA + Oxaloacetate  (cytoplasm)
   Note: Included by getKEGGModelForOrganism (using HMMs)

12. Phosphoenolpyruvate carboxykinase, EC 4.1.1.49
   ATP + Oxaloacetate <=> ADP + CO2 + Phosphoenolpyruvate  (cytoplasm)
   Note: Included by getKEGGModelForOrganism (using HMMs)

13. Isocitrate:NADP+ oxidoreductase, EC 1.1.1.42
   NADP+ + Isocitrate <=> NADPH + H+ + Oxalosuccinate  (cytoplasm)
   Note: Included by getKEGGModelForOrganism (using HMMs)

14. oxalosuccinate carboxy-lyase (2-oxoglutarate-forming), EC 1.1.1.42
   Oxalosuccinate <=> CO2 + 2-Oxoglutarate  (cytoplasm)
   Note: Included by getKEGGModelForOrganism (using HMMs)

15. enzyme N6-(dihydrolipoyl)lysine:NAD+ oxidoreductase, EC 1.8.1.4
   NAD+ + Enzyme N6-(dihydrolipoyl)lysine <=> NADH + H+ + Enzyme N6-(lipoyl)lysine  (cytoplasm)
   Note: Included by getKEGGModelForOrganism (using HMMs)

Subsystem: Citrate cycle (TCA cycle)